Pathway figure: It’s complicated… m6A-Dependent Regulation of Gene Expression in Cancer
Paper: It’s complicated… m6A-Dependent Regulation of Gene Expression in Cancer. Christina M. Fitzsimmons, et al. Biochim Biophys Acta Gene Regul Mech. ;1862(3):382-393. PMC6401303, F6
Candidate Homo sapiens genes, from OCR of the figure and alias matching: PTEN, METTL3, SOCS2, YTHDF2, NDUFA13
Candidate Mus musculus genes, from OCR of the figure and alias matching: Pten, Mettl3, Socs2, Ythdf2

Caption: (A) METTL3 is expressed more abundantly in acute myeloid leukemia (AML) cells than healthy hematopoietic stem cells. Upregulation of METTL3 results in increased mRNA methylation and higher expression levels of factors critical for the regulation of apoptosis and differentiation. For example, increased PTEN activity reduces PI3K/AKT pathway signaling, leading to proliferation and maintenance of the hematopoietic stem cell program. (B) In hepatocellular carcinoma (HCC) cells, increased METTL3 results in increased expression of SOCS2, a member of the JAK-STAT signaling pathway. Increased levels of SOCS2 lead to cellular proliferation and carcinogenesis.
